EC 1.11.1.B8: bromide peroxidase (metal-containing) (BRENDA)
Reaction: RH + HBr + H2O2 = RBr + 2 H2O
Class: Oxidoreductases > Acting on a peroxide as acceptor > Peroxidases
Synonyms: nonheme bromoperoxidase

Protein in Pseudomonas putida: IF-3 strain [Itoh 1994]
Substrates and products in Pseudomonas putida: Br- + H2O2 + 1,1-dimethyl-4-chloro-3,5-cyclohexanedione -> ? (i.e. monochlorodimedone) [Itoh 1994]; I- + H2O2 + 1,1-dimethyl-4-chloro-3,5-cyclohexanedione -> ? (i.e. monochlorodimedone) [Itoh 1994]; inactive toward C1- and F- in the monochlorodimedone assay system [Itoh 1994]
Cofactors in Pseudomonas putida: contains no heme [Itoh 1994]
Metals and ions in Pseudomonas putida: Co2+ (contains 0.35 mol of cobalt ions per mol of enzyme. Addition of 0.1 mM CoCl2 results in 2.1fold increase in activity) [Itoh 1994]; Fe3+ (contains 2.0 mol of ferric iron per mol of enzyme) [Itoh 1994]; contains no vanadium ions [Itoh 1994]; Ni2+ (contains 1.0 mol of nickel ions per mol of enzyme) [Itoh 1994]; Zn2+ (contains 0.8 mol of zinc ions per mol of enzyme) [Itoh 1994]
Inhibitors (-) in Pseudomonas putida: 2-mercaptoethanol (0.1 mM, 97% inhibition) [Itoh 1994]; dithioerythritol [Itoh 1994]; FeCl3 (0.1 mM, 45% inhibition) [Itoh 1994]; hydrazine [Itoh 1994]; hydroxylamine [Itoh 1994]; KCN (0.1 mM, 82% inhibition) [Itoh 1994]; KF [Itoh 1994]; monoiodoamine [Itoh 1994]
KM in Pseudomonas putida: 4.3 mM for H2O2 [Itoh 1994]; 4.4 mM for Br- [Itoh 1994]
Specific activity in Pseudomonas putida: 9.38 µmol/min/mg [Itoh 1994]
Subunits in Pseudomonas putida: dimer (2 * 33000) [Itoh 1994]
Molecular weight in Pseudomonas putida: 33000 Da (2 * 33000) [Itoh 1994]; 68000 Da (gel filtration) [Itoh 1994]
pH optimum in Pseudomonas putida: 4.2 [Itoh 1994]
pH stability in Pseudomonas putida: 3.4 (2 h, 25°C, complete loss of activity below pH 3.5) [Itoh 1994]; 4-11 (2 h, 25°C, stable) [Itoh 1994]
Thermal stability in Pseudomonas putida: 20 °C (pH 7.0, 20 min, stable) [Itoh 1994]; 30-35 °C (pH 7.0, 20 min, 10% loss of activity) [Itoh 1994]; 40 °C (pH 7.0, 20 min, 20% loss of activity) [Itoh 1994]; 50-60 °C (pH 7.0, 20 min, 10% loss of activity) [Itoh 1994]
Names used in Pseudomonas putida: nonheme bromoperoxidase [Itoh 1994]

Protein in Pseudomonas putida IF-3: IF-3 strain [Itoh 1994]
Substrates and products in Pseudomonas putida IF-3: Br- + H2O2 + 1,1-dimethyl-4-chloro-3,5-cyclohexanedione -> ? (i.e. monochlorodimedone) [Itoh 1994]; I- + H2O2 + 1,1-dimethyl-4-chloro-3,5-cyclohexanedione -> ? (i.e. monochlorodimedone) [Itoh 1994]; inactive toward C1- and F- in the monochlorodimedone assay system [Itoh 1994]

References:
[Itoh 1994] Itoh, N.; Morinaga, N.; Kouzai, T. Purification and characterization of a novel metal-containing nonheme bromoperoxidase from Pseudomonas putida (1994), Biochim. Biophys. Acta, 1207, 208-216.